Pathway figure: Major signaling pathways regulating RSV-induced NFKB and IRF activation in airway epithelial cells
Paper: Respiratory Syncytial Virus Infection: Mechanisms of Redox Control and Novel Therapeutic Opportunities. Roberto P. Garofalo, et al. Antioxid Redox Signal. 2013 Jan 10;18(2):186-217. PMC3513983, FIG. 3
Possible Homo sapiens genes, matched automatically to the figure's text: TLR3, MAVS, TANK, TBK1, IRF3

Caption: Major signaling pathways regulating RSV-induced NF-κB and IRF activation in airway epithelial cells. Infection of airway epithelial cells with RSV triggers a multitude of signaling pathways, some of which have been shown to be redox sensitive. For lack of space, only the pathways leading to the redox-sensitive transcription factors NF-κB and IRF are illustrated. Production of specific RNA moieties during viral replication leads to activation of the RIG-I-MAVs pathway, which subsequently activates the IKK complex, which is upstream NF-κB activation and of the TBK1/IKKɛ complex, which regulates IRF-3 activation. Activation of these pathways has been shown to be affected by antioxidant treatment in the context of RSV infection. IRF, interferon regulatory factor; NF-κB, nuclear factor kappa-B; IKK, IκB kinase.
